Pathway figure: Multiple modes of Ca2+ entry occur in mammary epithelial cells
Paper: Cellular calcium dynamics in lactation and breast cancer: from physiology to pathology. Brandie M. Cross, et al. Am J Physiol Cell Physiol. 2014 Mar 15;306(6):C515-C526. PMC3948975, F1

Caption: Multiple modes of Ca2+ entry occur in mammary epithelial cells. Left: store-operated mechanisms are triggered by aggregation of STIM proteins that sense luminal Ca2+ in endoplasmic reticulum (ER) stores. Direct interaction with plasma membrane Orai1 channels elicits Ca2+ entry, localized increase in Ca2+cyt, and refilling of stores by the sarcoendoplasmic reticulum Ca2+-ATPase (SERCA) pump. SOCE, store-operated Ca2+ entry. Right: store-independent mechanisms include a direct interaction between the secretory pathway Ca2+-ATPase-2 (SPCA2) pump located in Golgi-derived vesicles (GDV) and Orai1 channels resulting in Ca2+ influx and potential refilling of Golgi stores by fusion of Ca2+-loaded vesicles. Red arrows indicate ATP utilization by the SERCA and SPCA2 pumps; dotted lines show movement of STIM or SPCA2, required for Ca2+ entry mechanisms. SICE, store-independent Ca2+ entry.
